Pathway: N-acetylneuraminate degradation
Organism: Staphylococcus aureus (strain JH1)

Class: Amino-sugar metabolism

Sub-pathway: D-fructose 6-phosphate from N-acetylneuraminate
Step 1 of 5: N-acetylneuraminate lyase, gene nanA (SaurJH1_0305), UniProt A6TY99, EC 4.1.3.3
  aceneuramate = aldehydo-N-acetyl-D-mannosamine + pyruvate [RHEA:23296]
  Location: Cytoplasm
  Function: Catalyzes the reversible aldol cleavage of N-acetylneuraminic acid (sialic acid; Neu5Ac) to form pyruvate and N-acetylmannosamine (ManNAc) via a Schiff base intermediate.
  Evidence for the pathway: by sequence model
Step 3 of 5: N-acetylmannosamine-6-phosphate 2-epimerase, gene nanE (SaurJH1_0308), UniProt A6TYA2, EC 5.1.3.9
  an N-acyl-D-mannosamine 6-phosphate => an N-acyl-D-glucosamine 6-phosphate [RHEA:23932]
  aldehydo-N-acetyl-D-mannosamine 6-phosphate => N-acetyl-D-glucosamine 6-phosphate [RHEA:25257]
  Function: Epimerase involved in the degradation of sialic acid. Converts N-acetylmannosamine-6-phosphate (ManNAc-6-P) to N-acetylglucosamine-6-phosphate (GlcNAc-6-P).
  Evidence for the pathway: by sequence model
Step 5 of 5: Glucosamine-6-phosphate deaminase, gene nagB (SaurJH1_0606), UniProt A6TZ46, EC 3.5.99.6
  alpha-D-glucosamine 6-phosphate + H2O = beta-D-fructose 6-phosphate + NH4(+) [RHEA:12172]
  Evidence for the pathway: by sequence model
